ispB
Escherichia coli K-12 MG1655, RegulonDB 14.5

Location: 3333710-3334681, forward strand
Promoter sequences: the transcription start is the capital letter

Genes in order:
1. ispB (b3187): all-trans-octaprenyl-diphosphate synthase

Transcription units:
- ispB; repressed by Nac. Weak evidence.
